Regulon: TPP regulon
Species: Thermosipho africanus TCF52B
Database: RegPrecise 3
Biological process: Thiamine biosynthesis
Effector: Thiamine pyrophosphate
Regulator family: RF00059
Regulog: TPP - Thermotogales
Regulator type: RNA regulatory element
Size: 6 genes in 2 operons
Method: comparative genomics reconstruction; positions are relative to the first gene's start codon

Regulated operons:
- thi4-thiC-TM0789-thiDN. Element: AAAATCCCAAGGGGA... at -180 (score 79.5). Genes: thi4 (THA_1798): Thiazole synthase Thi4; thiC (THA_1799): Thiamin biosynthesis protein ThiC; TM0789 (THA_1800): Xylose isomerase domain-containing protein; thiDN (THA_1801): Phosphomethylpyrimidine kinase (EC 2.7.4.7) / Thiamin-phosphate synthase ThiN (EC 2.5.1.3).
- thiB-thiP. Element: AATATCCCAAGGGGA... at -151 (score 82.7). Genes: thiB (THA_66): Thiamin ABC transporter, substrate-binding component; thiP (THA_68): Thiamin ABC transporter, transmembrane component.
